LSS (Lanosterol synthase, P48449, 1), Homo sapiens
==================================================

Lipid metabolism enzyme curated in SwissLipids (SLP:000001308). Curated reactions: 1.

- (S)-2,3-epoxysqualene => lanosterol [RHEA:14622]